MNXR193896: reaction in the MetaNetX namespace

Reaction: an (R)-isoflavanone (MNXM1134732) + NADP(+) (MNXM5) = H(+) (MNXM1) + an isoflavone (MNXM727227) + NADPH (MNXM738702)
Mass and charge balanced.
EC numbers: 1.3.1.M28

The same reaction in each source database:
- MetaCyc RXN-22414: an (R)-isoflavanone + NADP+ <= an isoflavone + NADPH + H+
